Possible Homo sapiens genes, matched automatically to the figure's text: MSH4, MSH6, MSH5, MSH3, MSH2, RAD52, RAD1

Caption: a In yeast, cis-acting RNA transcripts can directly serve as templates for DSB repair (R-TDR) in cells lacking RNase H activity, via an HR mechanism (left). Rad52 facilitates annealing of RNA transcripts to the broken DNA ends through inverse strand exchange. DNA polymerase ζ performs DNA synthesis on the RNA template, extending the 3′ end, followed by single-strand annealing to complete repair. The mismatch repair complex Msh2–Msh6 is also required, probably to correct errors introduced by the low-fidelity activity of Pol ζ. Alternatively, RNA transcripts can be reverse-transcribed by the Ty retrotransposon-encoded RT (Ty-RT) to generate complementary DNA (cDNA), which then serves as a repair template (c-TDR) (right). This pathway requires DNA end resection, with Rad1–Rad10 and Msh2–Msh3 being essential for its execution. b In vitro studies have shown that both yeast and human RAD52 promote annealing of RNA templates to resected DNA ends. In reconstitution experiments, the resulting RNA:DNA hybrids can be extended by RTs. After elongation, RNase H cleaves the RNA strand to allow the annealing of the two DNA ends, followed by single-strand annealing to complete repair
Paper: The multiple layers of RNA response in double-strand break repair. Yilin Lu, et al. Exp Mol Med. 2025 Nov;57(11). PMC12686478, F2
Pathway figure: RNA serves as a direct or indirect template to guide DNA DSB repair via HR
